Organism: Haemophilus influenzae (strain PittGG)

Sub-pathway: N-acetyl-alpha-D-glucosamine 1-phosphate from alpha-D-glucosamine 6-phosphate (route II)
Step 2 of 2: Bifunctional protein GlmU, gene glmU (CGSHiGG_06470), UniProt A5UHD3, EC 2.7.7.23, 2.3.1.157
  alpha-D-glucosamine 1-phosphate + acetyl-CoA = N-acetyl-alpha-D-glucosamine 1-phosphate + CoA + H(+) [RHEA:13725]
  N-acetyl-alpha-D-glucosamine 1-phosphate + UTP + H(+) = UDP-N-acetyl-alpha-D-glucosamine + diphosphate [RHEA:13509]
  Cofactors: Mg(2+)
  Location: Cytoplasm
  Function: Catalyzes the last two sequential reactions in the de novo biosynthetic pathway for UDP-N-acetylglucosamine (UDP-GlcNAc). The C-terminal domain catalyzes the transfer of acetyl group from acetyl coenzyme A to glucosamine-1-phosphate (GlcN-1-P) to produce N-acetylglucosamine-1-phosphate (GlcNAc-1-P), which is converted into UDP-GlcNAc by the transfer of uridine 5-monophosphate (from uridine 5-triphosphate), a reaction catalyzed by the N-terminal domain.
  Evidence for the pathway: by sequence model

Sub-pathway: UDP-N-acetyl-alpha-D-glucosamine from N-acetyl-alpha-D-glucosamine 1-phosphate
Step 1 of 1: Bifunctional protein GlmU, gene glmU (CGSHiGG_06470), UniProt A5UHD3, EC 2.7.7.23, 2.3.1.157
  alpha-D-glucosamine 1-phosphate + acetyl-CoA = N-acetyl-alpha-D-glucosamine 1-phosphate + CoA + H(+) [RHEA:13725]
  N-acetyl-alpha-D-glucosamine 1-phosphate + UTP + H(+) = UDP-N-acetyl-alpha-D-glucosamine + diphosphate [RHEA:13509]
  Cofactors: Mg(2+)
  Location: Cytoplasm
  Function: Catalyzes the last two sequential reactions in the de novo biosynthetic pathway for UDP-N-acetylglucosamine (UDP-GlcNAc). The C-terminal domain catalyzes the transfer of acetyl group from acetyl coenzyme A to glucosamine-1-phosphate (GlcN-1-P) to produce N-acetylglucosamine-1-phosphate (GlcNAc-1-P), which is converted into UDP-GlcNAc by the transfer of uridine 5-monophosphate (from uridine 5-triphosphate), a reaction catalyzed by the N-terminal domain.
  Evidence for the pathway: by sequence model

Pathway: UDP-N-acetyl-alpha-D-glucosamine biosynthesis (nucleotide-sugar biosynthesis) in Haemophilus influenzae (strain PittGG).
